Data on one enzyme class from the literature (BRENDA) (part 5 of 7)
Reaction: UDP-N-acetyl-alpha-D-glucosamine + [protein]-L-serine = UDP + [protein]-3-O-(N-acetyl-beta-D-glucosaminyl)-L-serine

Post-translational modification:
- dynamic modification of nuclear and cytoplasmic proteins with O-linked beta-N-acetylglucosamine; Homo sapiens [Golks 2007]
- enzyme for protein post-translational modifications; Homo sapiens [Zhang 2009]
- glycoprotein (O-GlcNAcylation of Ser389 in nucleocytoplasmic O-GlcNAc transferase affects its nuclear translocation in HeLa cells. Six O-GlcNAc sites are identified in the tetratricopeptide repeat domain in short-form of O-GlcNAc transferase, with Thr12 and Ser56 being two key sites. Thr12 is a dominant O-GlcNAcylation site. The modification of Ser56 plays a role in regulating short-form of O-GlcNAc transferase. O-GlcNAcylation does not affect activity of O-GlcNAc transferase but alters its substrate selectivity); Homo sapiens [Liu 2019]
- proteolytic modification (N-glycosylation sites Asn-263 and Asn-354, but not Asn-493, are modified with N-glycans. Both residues are modified with oligomannose N-glycans. Loss of an individual N-glycan does not affect endoplasmic reticulum localization of the enzyme (EOGT), enzyme activity, and ability to O-GlcNAcylate Notch1 in HEK-293T cells. Simultaneous substitution of both N-glycosylation sites affects both enzyme maturation and expression levels without an apparent change in enzymatic activity, suggesting that N-glycosylation at a single site is sufficient for enzyme maturation and expression); Mus musculus [Alam 2020]

Variants:
- deletional or disrupting mutation of the Spindly SPY locus affects the enzyme and the plant signaling, e.g. increased gibberillin signaling, altered phenotypes; Arabidopsis thaliana [Roos 2000]
- plum pox virus is able to infect the Arabidopsis OGT mutants sec-1, sec-2, and spy-3, but at early times of the infection, both rate of virus spread and accumulation are reduced in sec-1 and sec-2 relative to spy-3 and wild-type plants; Arabidopsis thaliana [Chen 2005]
- sec-1, Wassilewskija background, T-DNA is inserted into the tetratricopeptide repeat domain, no obvious phenotype; Arabidopsis thaliana [Chen 2005]
- sec-2, Columbia (Col-0) background. T-DNA is inserted into an intron adjacent to exons coding for the putative catalytic region of the protein, no obvious phenotype; Arabidopsis thaliana [Chen 2005]
- shorter OGT p78 splice form; Homo sapiens [Maerz 2006]
- C835A (the mutation has no effect compared with wild type enzyme); Homo sapiens [Jiang 2012]
- C836S site-directed mutagenesis to target potentially important amino acid residues within the conserved catalytic domain CD II, 10% activity compared to wild type; Homo sapiens [Lazarus 2005]
- C839S site-directed mutagenesis to target potentially important amino acid residues within the conserved catalytic domain CD II, less than 1% activity compared to wild type; Homo sapiens [Lazarus 2005]
- C911A (active site mutant); Homo sapiens [Jiang 2012]
- C917A (active site mutant); Homo sapiens [Jiang 2012]
- C917A (mutant efficiently transfers diazirine-modified GlcNDAz and has altered substrate specificity, preferring to transfer GlcNDAz rather than GlcNAc to protein substrates); Homo sapiens [Rodriguez 2015]
- D368A (activity is identical to wild-type enzyme); Homo sapiens [Joiner 2019]
- D386A/D420A (activity is 190% compared to wild-type enzyme); Homo sapiens [Joiner 2019]
- D386A/D420A/D454A (activity is 170% compared to wild-type enzyme); Homo sapiens [Joiner 2019]
- D407A significant inhibitory effect on OGT enzyme activity, site-directed mutagenesis to target potentially important amino acid residues within the conserved catalytic domain CD I; Homo sapiens [Lazarus 2005]
- D4209A/D454A (activity is 80% compared to wild-type enzyme); Homo sapiens [Joiner 2019]
- D420A (activity is 130% compared to wild-type enzyme); Homo sapiens [Joiner 2019]
- D422A site-directed mutagenesis to target potentially important amino acid residues within the conserved catalytic domain CD I, produces a 50-100% increase in activity; Homo sapiens [Lazarus 2005]
- D431A (single-point mutation, peptide-binding mutant); Homo sapiens [Clarke 2008]
- D438A significant inhibitory effect on OGT enzyme activity, site-directed mutagenesis to target potentially important amino acid residues within the conserved catalytic domain CD I; Homo sapiens [Lazarus 2005]
- D454A (activity is 130% compared to wild-type enzyme); Homo sapiens [Joiner 2019]
- D471A (D471A-XcOGT); Xanthomonas campestris pv. campestris [Dorfmueller 2010]
- D488A significant inhibitory effect on OGT enzyme activity, site-directed mutagenesis to target potentially important amino acid residues within the conserved catalytic domain CD I; Homo sapiens [Lazarus 2005]
- D505A significant inhibitory effect on OGT enzyme activity, site-directed mutagenesis to target potentially important amino acid residues within the conserved catalytic domain CD I; Homo sapiens [Lazarus 2005]
- D549A significant inhibitory effect on OGT enzyme activity, site-directed mutagenesis to target potentially important amino acid residues within the conserved catalytic domain CD I; Homo sapiens [Lazarus 2005]
- D554A significant inhibitory effect on OGT enzyme activity, site-directed mutagenesis to target potentially important amino acid residues within the conserved catalytic domain CD I; Homo sapiens [Lazarus 2005]
- D925A (active site mutant); Homo sapiens [Martinez-Fleites 2008]
- D925A (single-point mutation, UDP-GlcNAc-binding mutant); Homo sapiens [Clarke 2008]
- D925N (single-point mutation, UDP-GlcNAc-binding mutant); Homo sapiens [Clarke 2008]
- D955A (inactive); Drosophila melanogaster [Mariappa 2015]
- deletion mapping and site-directed mutagenesis identified three threonine and a serine located near the N-terminus of PPV-CP that are modified by SEC; Arabidopsis thaliana [Scott 2006]
- deletion mutants of OGT variant A-G. Deletions in the highly conserved C-terminus result in a complete loss of activity. The N-terminal tetratricopeptide repeat domain is required for optimal recognition of substrates. Removal of the first three tetratricopeptide repeats greatly reduces the O-GlcNAc addition to macromolecular substrates; Homo sapiens [Lubas 2000]
- deletion of the first 3 tetratricopeptide repeats in clone B results in a significant loss of activity (58%) for Nup 62; Homo sapiens [Lubas 2000]
- DELTA2.5OGT (Baculovirus-produced recombinant, is partially active toward the OID protein substrate, but is fully active toward the CKII peptide substrate); Rattus norvegicus [Iyer 2003]
- DELTA5.5OGT (Baculovirus-produced recombinant); Rattus norvegicus [Iyer 2003]
- DELTAN-DELTAKEN-FoxM1 (O-GlcNAcation required the N terminus); Homo sapiens [Caldwell 2010]
- E482A significant inhibitory effect on OGT enzyme activity, site-directed mutagenesis to target potentially important amino acid residues within the conserved catalytic domain CD I; Homo sapiens [Lazarus 2005]
- E556A significant inhibitory effect on OGT enzyme activity, site-directed mutagenesis to target potentially important amino acid residues within the conserved catalytic domain CD I; Homo sapiens [Lazarus 2005]
- E568A significant inhibitory effect on OGT enzyme activity, site-directed mutagenesis to target potentially important amino acid residues within the conserved catalytic domain CD I; Homo sapiens [Lazarus 2005]
- F439A significant inhibitory effect on OGT enzyme activity, site-directed mutagenesis to target potentially important amino acid residues within the conserved catalytic domain CD I; Homo sapiens [Lazarus 2005]
- F460A significant inhibitory effect on OGT enzyme activity, site-directed mutagenesis to target potentially important amino acid residues within the conserved catalytic domain CD I; Homo sapiens [Lazarus 2005]
- F721A site-directed mutagenesis to target potentially important amino acid residues within the conserved catalytic domain CD II, 10% activity compared to wild type; Homo sapiens [Lazarus 2005]
- F752A site-directed mutagenesis to target potentially important amino acid residues within the conserved catalytic domain CD II, 110% activity compared to wild type; Homo sapiens [Lazarus 2005]
- F776A site-directed mutagenesis to target potentially important amino acid residues within the conserved catalytic domain CD II, 10% activity compared to wild type; Homo sapiens [Lazarus 2005]
- following mutations are not included for enzymatic analysis, because not sufficient amounts of protein could be produced: Y387A, F439A, D505A, W536A, Y539A, D549A, D554A, and E556A; Homo sapiens [Lazarus 2005]
- full-length OGT (Baculovirus-produced recombinant); Rattus norvegicus [Iyer 2003]
- G350D (mutation corresponds to G570D mutation in Arabidopsis thaliana, results in plants with altered hormone responses, does not rescue the settling phenotype of the OGT deletion strain); Synechococcus elongatus [Sokol 2015]
- G402S significant inhibitory effect on OGT enzyme activity, site-directed mutagenesis to target potentially important amino acid residues within the conserved catalytic domain CD I; Homo sapiens [Lazarus 2005]
- G453S significant inhibitory effect on OGT enzyme activity, site-directed mutagenesis to target potentially important amino acid residues within the conserved catalytic domain CD I; Homo sapiens [Lazarus 2005]
- G472A significant inhibitory effect on OGT enzyme activity, site-directed mutagenesis to target potentially important amino acid residues within the conserved catalytic domain CD I; Homo sapiens [Lazarus 2005]
- G538S significant inhibitory effect on OGT enzyme activity, site-directed mutagenesis to target potentially important amino acid residues within the conserved catalytic domain CD I; Homo sapiens [Lazarus 2005]
- H280A (mutation in residue corresponding to His residue in the human enzyme predicted to be important in the transfer of GlcNAc to substrates, does not rescue the settling phenotype of the OGT deletion strain); Synechococcus elongatus [Sokol 2015]
- H498A (single-point mutation, peptide-binding mutant); Homo sapiens [Clarke 2008]
- H537A (5.6% of wild-type activity); Drosophila melanogaster [Mariappa 2015]
- H558A (active site mutant); Homo sapiens [Martinez-Fleites 2008]
- H558D (active site mutant); Homo sapiens [Martinez-Fleites 2008]
- H558E (active site mutant); Homo sapiens [Martinez-Fleites 2008]
- H596F (3.0% of wild-type activity); Drosophila melanogaster [Mariappa 2015]
- H901Y (active site mutant); Homo sapiens [Martinez-Fleites 2008]
- H920A (active site mutant, deleterious); Homo sapiens [Martinez-Fleites 2008]
- hOGT (26-end) (mutant); Homo sapiens [Dorfmueller 2011]
- K445A (mutation in residue corresponding to His residue in the human enzyme predicted to be important in the transfer of GlcNAc to substrates, does not rescue the settling phenotype of the OGT deletion strain); Synechococcus elongatus [Sokol 2015]
- K842A (active site mutant); Homo sapiens [Jiang 2012]
- K842A (active site mutant, low specific activity); Homo sapiens [Martinez-Fleites 2008]
- K842M (single-point mutation, UDP-GlcNAc-binding mutant); Homo sapiens [Clarke 2008]
- K872M (mutation of a key catalytic lysine, crystallized in complex with the inhibitor/substrate analogue UDP-5S-GlcNAc. Inactive); Drosophila melanogaster [Mariappa 2015]
- K898A (active site mutant, Lys898, which is involved in uracil binding, mutation results in a protein with no apparent activity); Homo sapiens [Martinez-Fleites 2008]
- K898A (single-point mutation, UDP-GlcNAc-binding mutant); Homo sapiens [Clarke 2008]
- L796A site-directed mutagenesis to target potentially important amino acid residues within the conserved catalytic domain CD II, less than 1% activity compared to wild type; Homo sapiens [Lazarus 2005]
- N263Q/N354Q (a decrease in O-GlcNAc stoichiometry is observed in Notch1 co-expressed with an N263Q/N354Q variant compared with wild-type enzyme. The N263Q/N354Q variant exhibits altered subcellular distribution within the endoplasmic reticulum in HEK293T cells, indicating that N-glycosylation of EOGT is required for its localization in the endoplasmic reticulum at the cell periphery); Mus musculus [Alam 2020]
- N458A (single-point mutation, peptide-binding mutant); Homo sapiens [Clarke 2008]
- ncOGT (long OGT isoform, nucleocytoplasmic OGT, microinjected into immature oocytes prior to progesterone incubation); Homo sapiens [Dehennaut 2008]
- Q839A (single-point mutation, UDP-GlcNAc-binding mutant); Homo sapiens [Clarke 2008]
- Q839E (active site mutant); Homo sapiens [Martinez-Fleites 2008]
- Q839N (active site mutant, low specific activity); Homo sapiens [Martinez-Fleites 2008]
- R637A (single-point mutation, peptide-binding mutant); Homo sapiens [Clarke 2008]
- removal of the first 6 tetratricopeptide repeats in clone C results in an almost complete loss of activity toward Nup 62 as a substrate; Homo sapiens [Lubas 2000]
- S18A/H127A (OGlcNAcylation on the mutant enzyme sharply declines); Homo sapiens [Liu 2019]
- S52A (O-GlcNAcylation on the mutant enzyme increases); Homo sapiens [Liu 2019]
- S56A (O-GlcNAcylation on the mutant enzyme increases); Homo sapiens [Liu 2019]
- sec spy double mutant (double-mutant embryos aborted at various stages of development and no double-mutant seedlings are obtained. These results indicate that OGT activity is required during gametogenesis and embryogenesis with lethality occurring when parentally derived SEC, SPY, and/or O-GlcNAcylated proteins become limiting); Arabidopsis thaliana [Hartweck 2002]
- sec-1 (has a tDNA insertion within the exon encoding the ninth tetratricopeptide repeat, no obvious phenotype. Two SEC tDNA insertional mutants are identified and analyzed. sec mutant plants do not exhibit obvious phenotypes, sec and spy mutations have a synthetic lethal interaction); Arabidopsis thaliana [Hartweck 2002]
- sec-2 (contains an insertion within an intron adjacent to exons encoding the putative catalytic portion of the protein, no obvious phenotype. Two SEC tDNA insertional mutants are identified and analyzed. sec mutant plants do not exhibit obvious phenotypes, sec and spy mutations have a synthetic lethal interaction); Arabidopsis thaliana [Hartweck 2002]
- site-directed mutagenesis to target potentially important amino acid residues within the two conserved catalytic domains of OGT (CD I and CD II), followed by an in vitro glycosylation assay to evaluate N-acetylglucosaminyltransferase activity after bacterial expression; Homo sapiens [Lazarus 2005]
- sOGT (N-terminally truncated isoform, short OGT, microinjected into immature oocytes prior to progesterone incubation); Homo sapiens [Dehennaut 2008]
- spy-3 (Columbia (Col-0) background, has a Gly-to-Ser substitution in the C-terminal region of the protein. The spy plants have defects in a number of processes, including gibberellin and cytokinin responses, flowering, circadian regulation, and light inhibition of hypocotyls elongation); Arabidopsis thaliana [Chen 2005]
- T12A (O-GlcNAcylation on the mutant enzyme declines); Homo sapiens [Liu 2019]
- T12A/H127A (OGlcNAcylation on the mutant enzyme sharply declines); Homo sapiens [Liu 2019]
- T12G (sharply reduced O-GlcNAcylation of short-form O-GlcNAc transferase); Homo sapiens [Liu 2019]
- T12L (sharply reduced O-GlcNAcylation of short-form O-GlcNAc transferase); Homo sapiens [Liu 2019]
- T12Y (sharply reduced O-GlcNAcylation of short-form O-GlcNAc transferase); Homo sapiens [Liu 2019]
- T560A (single-point mutation, UDP-GlcNAc-binding mutant); Homo sapiens [Clarke 2008]
- T914A (active site mutant); Homo sapiens [Jiang 2012]
- T921A (active site mutant); Homo sapiens [Jiang 2012]
- T921A (active site mutant, 18% activity compared to wild-type); Homo sapiens [Martinez-Fleites 2008]
- T922A (active site mutant); Homo sapiens [Jiang 2012]
- W536A significant inhibitory effect on OGT enzyme activity, site-directed mutagenesis to target potentially important amino acid residues within the conserved catalytic domain CD I; Homo sapiens [Lazarus 2005]
- W735A site-directed mutagenesis to target potentially important amino acid residues within the conserved catalytic domain CD II, less than 1% activity compared to wild type; Homo sapiens [Lazarus 2005]
- W748A site-directed mutagenesis to target potentially important amino acid residues within the conserved catalytic domain CD II, less than 1% activity compared to wild type; Homo sapiens [Lazarus 2005]
- W812A site-directed mutagenesis to target potentially important amino acid residues within the conserved catalytic domain CD II, less than 1% activity compared to wild type; Homo sapiens [Lazarus 2005]
- W878A site-directed mutagenesis to target potentially important amino acid residues within the conserved catalytic domain CD II, less than 1% activity compared to wild type; Homo sapiens [Lazarus 2005]
- Y387A significant inhibitory effect on OGT enzyme activity, site-directed mutagenesis to target potentially important amino acid residues within the conserved catalytic domain CD I, mutation is not included for enzymatic analysis, because not sufficient amounts of protein could be produced; Homo sapiens [Lazarus 2005]
- Y434A site-directed mutagenesis to target potentially important amino acid residues within the conserved catalytic domain CD I; Homo sapiens [Lazarus 2005]
- Y539A significant inhibitory effect on OGT enzyme activity, site-directed mutagenesis to target potentially important amino acid residues within the conserved catalytic domain CD I; Homo sapiens [Lazarus 2005]
- Y841A (active site mutant, lowers specific activity to 24% compared to wild-type); Homo sapiens [Martinez-Fleites 2008]
- Y841A (the mutation has no effect compared with wild type enzyme); Homo sapiens [Jiang 2012]

Subunits:
- OGT is a bipartite protein consisting of a C-terminal glycosyltransferase (Gtf) domain and an N-terminal protein-protein interaction domain comprised of 12 tetratricopeptide (TPR) repeats; Homo sapiens [Gross 2005]
- three-dimensional structure of the protein domains I and II, conserved amino acid sequences; Homo sapiens, Arabidopsis thaliana, Rhodobacter sp. [Roos 2000]
- x * 103000, mitochondrial isoform mOGT, SDS-PAGE; Rattus norvegicus [Liu 2012]
- x * 110000 + x * 78000; Rattus norvegicus, Homo sapiens, Oryctolagus cuniculus [Maerz 2006, Lubas 1997]
- x * 116000, nucleocytoplasmic isoform ncOGT, SDS-PAGE; Rattus norvegicus [Liu 2012]
- x * 70000, shortest isoform sOGT, SDS-PAGE; Rattus norvegicus [Liu 2012]
- x * about 110000, SDS-PAGE; Homo sapiens [Iwashita 2012]
- heterodimer (1 * 110000 + 1 * 78000); Rattus norvegicus [Akimoto 2003]
- heterodimer (1 * 78000 + 1 * 110000); Rattus norvegicus [Akimoto 2001]
- heterodimer (immunoblot analysis, 1 * 110000 + 1 * 78000); Rattus norvegicus [Akimoto 1999]
- heterotrimer (2 * 110000 + 1 * 78000, SDS-PAGE); Rattus norvegicus, Bos taurus, Homo sapiens [Kreppel 1997, Zhang 2012]
- heterotrimer (2 * 110000, 1 * 78000 (alpha2beta)); Rattus norvegicus [Haltiwanger 1992]
- trimer (kinetic analyses of the full-length trimer and the truncated monomer forms of OGT); Rattus norvegicus [Kreppel 1999]

Molecular weight:
- 103000; Homo sapiens [Lubas 2000]
- 103000 Da (SDS-PAGE); Bos taurus [Gao 2001]
- 103000 Da (mOGT); Homo sapiens [Lazarus 2006]
- 103000 Da (x * 103000, mitochondrial isoform mOGT, SDS-PAGE); Rattus norvegicus [Liu 2012]
- 110000 Da (1 * 110000 + 1 * 78000); Rattus norvegicus [Akimoto 2003]
- 110000 Da (1 * 78000 + 1 * 110000); Rattus norvegicus [Akimoto 2001]
- 110000 Da (2 * 110000 + 1 * 78000, SDS-PAGE); Rattus norvegicus, Bos taurus, Homo sapiens [Kreppel 1997, Zhang 2012]
- 110000 Da (2 * 110000, 1 * 78000 (alpha2beta)); Rattus norvegicus [Haltiwanger 1992]
- 110000 Da (immunoblot analysis, 1 * 110000 + 1 * 78000); Rattus norvegicus [Akimoto 1999]
- 110000 Da (purified enzyme contains two polypeptides 110 kDa and 78 kDa); Oryctolagus cuniculus [Lubas 1997]
- 110000 Da (x * 110000 + x * 78000); Rattus norvegicus, Homo sapiens [Maerz 2006]
- 114000 fusion protein; Homo sapiens [Lubas 2000]
- 116000 Da (ncOGT); Homo sapiens [Lazarus 2006]
- 116000 Da (x * 116000, nucleocytoplasmic isoform ncOGT, SDS-PAGE); Rattus norvegicus [Liu 2012]
- 135000 Da; Rattus norvegicus [Konrad 2001]
- 340000 Da (on molecular sieve chromatography); Rattus norvegicus [Haltiwanger 1992]
- 70000 Da (x * 70000, shortest isoform sOGT, SDS-PAGE); Rattus norvegicus [Liu 2012]
- 73000 Da (theoretical); Homo sapiens [Zhang 2009]
- 75000 Da (highly purified C-654, truncated mOGT recombinant); Homo sapiens [Zhang 2009]
- 78000 Da (1 * 110000 + 1 * 78000); Rattus norvegicus [Akimoto 2003]
- 78000 Da (1 * 78000 + 1 * 110000); Rattus norvegicus [Akimoto 2001]
- 78000 Da (2 * 110000 + 1 * 78000, SDS-PAGE); Rattus norvegicus, Bos taurus, Homo sapiens [Kreppel 1997, Zhang 2012]
- 78000 Da (2 * 110000, 1 * 78000 (alpha2beta)); Rattus norvegicus [Haltiwanger 1992]
- 78000 Da (immunoblot analysis, 1 * 110000 + 1 * 78000); Rattus norvegicus [Akimoto 1999]
- 78000 Da (purified enzyme contains two polypeptides 110 kDa and 78 kDa); Oryctolagus cuniculus [Lubas 1997]
- 78000 Da (sOGT); Homo sapiens [Lazarus 2006]
- 78000 Da (x * 110000 + x * 78000); Rattus norvegicus, Homo sapiens [Maerz 2006]

pH optimum:
- 5.5-7; Bos taurus [Gao 2001]
- 6 (about); Rattus norvegicus [Haltiwanger 1992]
- 7.4 (assay at); Rattus norvegicus [Iyer 2003]
- 7.5 (assay at); Homo sapiens, Mus musculus, Rattus norvegicus [Dehennaut 2008, Golks 2007, Cheung 2008, Dorfmueller 2011]

pH range:
- 6-7.5 (activity remaining fairly high up to pH 7.5 while dropping rapidly below 6); Rattus norvegicus [Haltiwanger 1992]

Temperature optimum:
- hOGT assay at room temperature; Homo sapiens [Dorfmueller 2011]
- 20 °C (assay at); Rattus norvegicus [Akimoto 2001]
- 24-27 °C (a slight loss in enzyme activity is seen at 30°C, almost a complete loss of activity occurs at 37°C. At 33°C there is a 45% decrease in OGT activity); Rattus norvegicus [Okuyama 2003]
- 37 °C (assay at); Homo sapiens, Danio rerio, Rattus norvegicus [Dehennaut 2008, Clarke 2008, Webster 2009, Golks 2007, Iyer 2003]

Temperature range:
- stress treatment, different temperatures are representative of different basal levels of thermotolerance; Chlorocebus aethiops [Zachara 2004]

pI:
- 4.63; Bos taurus [Gao 2001]

Enzyme: EC 2.4.1.255: protein O-GlcNAc transferase.

References:
[Haltiwanger 1992] Haltiwanger, R.S.; Blomberg, M.A.; Hart, G.W. Glycosylation of nuclear and cytoplasmic proteins. Purification and characterization of a uridine diphospho-N-acetylglucosamine:polypeptide beta-N-acetylglucosaminyltransferase (1992), J. Biol. Chem., 267, 9005-9013.
[Kreppel 1997] Kreppel, L.K.; Blomberg, M.A.; Hart, G.W. Dynamic glycosylation of nuclear and cytosolic proteins. Cloning and characterization of a unique O-GlcNAc transferase with multiple tetratricopeptide repeats (1997), J. Biol. Chem., 272, 9308-9315.
[Roos 2000] Roos, M.D.; Hanover, J.A. Structure of O-linked GlcNAc transferase: Mediator of glycan-dependent signaling (2000), Biochem. Biophys. Res. Commun., 271, 275-280.
[Lubas 2000] Lubas, W.A.; Hanover, J.A. Functional expression of O-linked GlcNAc transferase: domain structure and substrate specificity (2000), J. Biol. Chem., 275, 10983-10988.
[Konrad 2001] Konrad, R.J.; Tolar, J.F.; Hale, J.E.; Knierman, M.D.; Becker, G.W.; Kudlow, J.E. Purification of the O-glycosylated protein p135 and identification as O-GlcNAc transferase (2001), Biochem. Biophys. Res. Commun., 288, 1136-1140.
[Akimoto 2003] Akimoto, Y.; Comer, F.I.; Cole, R.N.; Kudo, A.; Kawakami, H.; Hirano, H.; Hart, G.W. Localization of the O-GlcNAc transferase and O-GlcNAc-modified proteins in rat cerebellar cortex (2003), Brain Res., 966, 194-205.
[Zachara 2004] Zachara, N.E.; O'Donnell, N.; Cheung, W.D.; Mercer, J.J.; Marth, J.D.; Hart, G.W. Dynamic O-GlcNAc modification of nucleocytoplasmic proteins in response to stress: A survival response of mammalian cells (2004), J. Biol. Chem., 279, 30133-30142.
[Lazarus 2005] Lazarus, B.D.; Roos, M.D.; Hanover, J.A. Mutational analysis of the catalytic domain of O-linked N-acetylglucosaminyl transferase (2005), J. Biol. Chem., 280, 35537-35544.
[Chen 2005] Chen, D.; Juarez, S.; Hartweck, L.; Alamillo, J.M.; Simon-Mateo, C.; Perez, J.J.; Fernandez-Fernandez, M.R.; Olszewski, N.E.; Garcia, J.A. Identification of secret agent as the O-GlcNAc transferase that participates in Plum pox virus infection (2005), J. Virol., 79, 9381-9387.
[Scott 2006] Scott, C.L.; Hartweck, L.M.; de Jesus Perez, J.; Chen, D.; Garcia, J.A.; Olszewski, N.E. SECRET AGENT, an Arabidopsis thaliana O-GlcNAc transferase, modifies the Plum pox virus capsid protein (2006), FEBS Lett., 580, 5829-5835.
[Maerz 2006] Maerz, P.; Stetefeld, J.; Bendfeldt, K.; Nitsch, C.; Reinstein, J.; Shoeman, R.L.; Dimitriades-Schmutz, B.; Schwager, M.; Leiser, D.; Ozcan, S.; Otten, U.; Ozbek, S. Ataxin-10 interacts with O-linked beta-N-acetylglucosamine transferase in the brain (2006), J. Biol. Chem., 281, 20263-20270.
[Dehennaut 2008] Dehennaut, V.; Hanoulle, X.; Bodart, J.F.; Vilain, J.P.; Michalski, J.C.; Landrieu, I.; Lippens, G.; Lefebvre, T. Microinjection of recombinant O-GlcNAc transferase potentiates Xenopus oocytes M-phase entry (2008), Biochem. Biophys. Res. Commun., 369, 539-546.
[Clarke 2008] Clarke, A.J.; Hurtado-Guerrero, R.; Pathak, S.; Schuettelkopf, A.W.; Borodkin, V.; Shepherd, S.M.; Ibrahim, A.F.; van Aalten, D.M. Structural insights into mechanism and specificity of O-GlcNAc transferase (2008), EMBO J., 27, 2780-2788.
[Martinez-Fleites 2008] Martinez-Fleites, C.; Macauley, M.S.; He, Y.; Shen, D.L.; Vocadlo, D.J.; Davies, G.J. Structure of an O-GlcNAc transferase homolog provides insight into intracellular glycosylation (2008), Nat. Struct. Mol. Biol., 15, 764-765.
[Akimoto 2001] Akimoto, Y.; Kreppel, L.K.; Hirano, H.; Hart, G.W. Hyperglycemia and the O-GlcNAc transferase in rat aortic smooth muscle cells: elevated expression and altered patterns of O-GlcNAcylation (2001), Arch. Biochem. Biophys., 389, 166-175.
[Zhang 2009] Zhang, L.; Ren, F.; Li, J.; Ma, X.; Wang, P. A modified coupled enzyme method for O-linked GlcNAc transferase activity assay (2009), Biol. Proced. Online, 11, 170-183.
[Webster 2009] Webster, D.M.; Teo, C.F.; Sun, Y.; Wloga, D.; Gay, S.; Klonowski, K.D.; Wells, L.; Dougan, S.T. O-GlcNAc modifications regulate cell survival and epiboly during zebrafish development (2009), BMC Dev. Biol., 9, 28.
[Akimoto 1999] Akimoto, Y.; Kreppel, L.K.; Hirano, H.; Hart, G.W. Localization of the O-linked N-acetylglucosamine transferase in rat pancreas (1999), Diabetes, 48, 2407-2413.
[Golks 2007] Golks, A.; Tran, T.T.; Goetschy, J.F.; Guerini, D. Requirement for O-linked N-acetylglucosaminyltransferase in lymphocytes activation (2007), EMBO J., 26, 4368-4379.
[Hartweck 2002] Hartweck, L.M.; Scott, C.L.; Olszewski, N.E. Two O-linked N-acetylglucosamine transferase genes of Arabidopsis thaliana L. Heynh. have overlapping functions necessary for gamete and seed development (2002), Genetics, 161, 1279-1291.
[Lazarus 2006] Lazarus, B.D.; Love, D.C.; Hanover, J.A. Recombinant O-GlcNAc transferase isoforms: identification of O-GlcNAcase, yes tyrosine kinase, and tau as isoform-specific substrates (2006), Glycobiology, 16, 415-421.
[Gross 2005] Gross, B.J.; Kraybill, B.C.; Walker, S. Discovery of O-GlcNAc transferase inhibitors (2005), J. Am. Chem. Soc., 127, 14588-14589.
[Kreppel 1999] Kreppel, L.K.; Hart, G.W. Regulation of a cytosolic and nuclear O-GlcNAc transferase. Role of the tetratricopeptide repeats (1999), J. Biol. Chem., 274, 32015-32022.
[Gao 2001] Gao, Y.; Wells, L.; Comer, F.I.; Parker, G.J.; Hart, G.W. Dynamic O-glycosylation of nuclear and cytosolic proteins: cloning and characterization of a neutral, cytosolic beta-N-acetylglucosaminidase from human brain (2001), J. Biol. Chem., 276, 9838-9845.
[Iyer 2003] Iyer, S.P.; Hart, G.W. Roles of the tetratricopeptide repeat domain in O-GlcNAc transferase targeting and protein substrate specificity (2003), J. Biol. Chem., 278, 24608-24616.
[Cheung 2008] Cheung, W.D.; Sakabe, K.; Housley, M.P.; Dias, W.B.; Hart, G.W. O-linked beta-N-acetylglucosaminyltransferase substrate specificity is regulated by myosin phosphatase targeting and other interacting proteins (2008), J. Biol. Chem., 283, 33935-33941.
[Okuyama 2003] Okuyama, R.; Marshall, S. UDP-N-acetylglucosaminyl transferase (OGT) in brain tissue: temperature sensitivity and subcellular distribution of cytosolic and nuclear enzyme (2003), J. Neurochem., 86, 1271-1280.
[Caldwell 2010] Caldwell, S.A.; Jackson, S.R.; Shahriari, K.S.; Lynch, T.P.; Sethi, G.; Walker, S.; Vosseller, K.; Reginato, M.J. Nutrient sensor O-GlcNAc transferase regulates breast cancer tumorigenesis through targeting of the oncogenic transcription factor FoxM1 (2010), Oncogene, 29, 2831-2842.
[Dorfmueller 2011] Dorfmueller, H.C.; Borodkin, V.S.; Blair, D.E.; Pathak, S.; Navratilova, I.; van Aalten, D.M. Substrate and product analogues as human O-GlcNAc transferase inhibitors (2011), Amino Acids, 40, 781-972.
[Dorfmueller 2010] Dorfmueller, H.C.; Borodkin, V.S.; Blair, D.E.; Pathak, S.; Navratilova, I.; van Aalten, D.M. Substrate and product analogues as human O-GlcNAc transferase inhibitors (2010), Amino Acids, 40, 781-792.
[Lubas 1997] Lubas, W.A.; Frank, D.W.; Krause, M.; Hanover, J.A. O-Linked GlcNAc transferase is a conserved nucleocytoplasmic protein containing tetratricopeptide repeats (1997), J. Biol. Chem., 272, 9316-9324.
[Zhang 2012] Zhang, F.; Snead, C.M.; Catravas, J.D. Hsp90 regulates O-linked beta-N-acetylglucosamine transferase: a novel mechanism of modulation of protein O-linked beta-N-acetylglucosamine modification in endothelial cells (2012), Am. J. Physiol. Cell Physiol., 302, C1786-C1796.
[Iwashita 2012] Iwashita, Y.; Fukuchi, N.; Waki, M.; Hayashi, K.; Tahira, T. Genome-wide repression of NF-kappaB target genes by transcription factor MIBP1 and its modulation by O-linked beta-N-acetylglucosamine (O-GlcNAc) transferase (2012), J. Biol. Chem., 287, 9887-9900.
[Jiang 2012] Jiang, J.; Lazarus, M.B.; Pasquina, L.; Sliz, P.; Walker, S. A neutral diphosphate mimic crosslinks the active site of human O-GlcNAc transferase (2012), Nat. Chem. Biol., 8, 72-77.
[Liu 2012] Liu, Y.; Li, X.; Yu, Y.; Shi, J.; Liang, Z.; Run, X.; Li, Y.; Dai, C.L.; Grundke-Iqbal, I.; Iqbal, K.; Liu, F.; Gong, C.X. Developmental regulation of protein O-GlcNAcylation, O-GlcNAc transferase, and O-GlcNAcase in mammalian brain (2012), PLoS ONE, 7, e43724.
[Sokol 2015] Sokol, K.A.; Olszewski, N.E. The putative eukaryote-like O-GlcNAc transferase of the cyanobacterium Synechococcus elongatus PCC 7942 hydrolyzes UDP-GlcNAc and is involved in multiple cellular processes (2015), J. Bacteriol., 197, 354-361.
[Rodriguez 2015] Rodriguez, A.C.; Yu, S.H.; Li, B.; Zegzouti, H.; Kohler, J.J. Enhanced transfer of a photocross-linking N-acetylglucosamine (GlcNAc) analog by an O-GlcNAc transferase mutant with converted substrate specificity (2015), J. Biol. Chem., 290, 22638-22648.
[Mariappa 2015] Mariappa, D.; Zheng, X.; Schimpl, M.; Raimi, O.; Ferenbach, A.; Müller, H.; Van Aalten, D. Dual functionality of O-GlcNAc transferase is required for Drosophila development (2015), Open Biology, 5, 15023.
[Joiner 2019] Joiner, C.M.; Levine, Z.G.; Aonbangkhen, C.; Woo, C.M.; Walker, S. Aspartate residues far from the active site drive O-GlcNAc transferase substrate selection (2019), J. Am. Chem. Soc., 141, 12974-12978 .
[Liu 2019] Liu, L.; Li, L.; Ma, C.; Shi, Y.; Liu, C.; Xiao, Z.; Zhang, Y.; Tian, F.; Gao, Y.; Zhang, J.; Ying, W.; Wang, P.G.; Zhang, L. O-GlcNAcylation of Thr12/Ser56 in short-form O-GlcNAc transferase (sOGT) regulates its substrate selectivity (2019), J. Biol. Chem., 294, 16620-16633 .
[Alam 2020] Alam, S.M.D.; Tsukamoto, Y.; Ogawa, M.; Senoo, Y.; Ikeda, K.; Tashima, Y.; Takeuchi, H.; Okajima, T. N-Glycans on EGF domain-specific O-GlcNAc transferase (EOGT) facilitate EOGT maturation and peripheral endoplasmic reticulum localization (2020), J. Biol. Chem., 295, 8560-8574 .